PVR-CD226 mediated NK-cell cytotoxicity (Human)
Organism: Homo sapiens
Type: Gene Ontology causal activity model
Gene products: CD226, GRB2, PVR, VAV1

Steps, upstream to downstream:
1. receptor ligand activity, enabled by PVR [PMID 31253644]
   input: CD226 [PMID 30591568]
   occurs in: plasma membrane [PMID 16304049]
   part of: natural killer cell mediated cytotoxicity [PMID 38289706]
   directly positively regulates (+) step 2 (CD226 signaling receptor activity) [PMID 31253644]
2. signaling receptor activity, enabled by CD226 [PMID 15039383]
   input: GRB2 [GO_REF:0000024]
   occurs in: plasma membrane [PMID 15039383]
   part of: natural killer cell mediated cytotoxicity [PMID 8673704]
   directly positively regulates (+) step 3 (GRB2 protein-macromolecule adaptor activity) [PMID 15039383]
3. protein-macromolecule adaptor activity, enabled by GRB2 [PMID 25870599]
   input: VAV1 [PMID 16582911]
   occurs in: cytoplasm [PMID 21179510]
   part of: natural killer cell mediated cytotoxicity [PMID 16582911]
   directly positively regulates (+) step 4 (VAV1 guanyl-nucleotide exchange factor activity) [PMID 25870599]
4. guanyl-nucleotide exchange factor activity, enabled by VAV1 [PMID 8990121]
   occurs in: cytoplasm [PMID 1311423]
   part of: natural killer cell mediated cytotoxicity [PMID 16582911]